Module: Nitrate assimilation
KEGG module M00615
Type: Signature module

Required orthologs, block by block
1) MFS transporter, NNP family, nitrate/nitrite transporter (NRT2, narK, K02575) or [complex of nitrate/nitrite transport system substrate-binding protein (nrtA, nasF, K15576) + nitrate/nitrite transport system permease protein (nrtB, nasE, K15577) + nitrate/nitrite transport system ATP-binding protein (nrtC, nasD, K15578) + optionally nitrate/nitrite transport system ATP-binding protein (nrtD, cynD, K15579)] Genes: Arabidopsis NRT2:1, NRT2.2, NRT2.5, NRT2.6, NRT2.7, NRT2.4, NRT2.3; E. coli narK, narU.
2) Assimilatory nitrate reduction, nitrate => ammonia (M00531)

Logical definition
(K02575,K15576+K15577+K15578-K15579) M00531
